EC 4.2.3.151: pentamethylcyclopentadecatrienol synthase (BRENDA)
Reaction: geranylgeranyl diphosphate + H2O = (1S,4E,8E,12E)-2,2,5,9,13-pentamethylcyclopentadeca-4,8,12-trien-1-ol + diphosphate
Class: Lyases > Carbon-oxygen lyases > Acting on phosphates
Synonyms: DtcycB

Protein in Streptomyces sp.: dtcycB (M1VDX3) [Meguro 2013]
Natural substrates and products in Streptomyces sp.: geranylgeranyl diphosphate -> (1S,4E,8E,12E)-2,2,5,9,13-pentamethylcyclopentadeca-4,8,12-trien-1-ol + diphosphate [Meguro 2013]
Substrates and products in Streptomyces sp.: geranylgeranyl diphosphate -> (1S,4E,8E,12E)-2,2,5,9,13-pentamethylcyclopentadeca-4,8,12-trien-1-ol + diphosphate (the trifunctional enzyme also produces (R)-nephthenol and (R)-cembrene A. See EC 4.2.3.150, cembrene A synthase and EC 4.2.3.149, nephthenol synthase) [Meguro 2013]
Metals and ions in Streptomyces sp.: Mg2+ (required) [Meguro 2013]
KM in Streptomyces sp.: 0.0421 mM for geranylgeranyl diphosphate (pH 7.5, 30°C) [Meguro 2013]
kcat in Streptomyces sp.: 0.022 s-1 for geranylgeranyl diphosphate (pH 7.5, 30°C) [Meguro 2013]
Subunits in Streptomyces sp.: homodimer (2 * 38000, SDS-PAGE) [Meguro 2013]
Molecular weight in Streptomyces sp.: 38000 Da (2 * 38000, SDS-PAGE) [Meguro 2013]; 69000 Da (gel filtration) [Meguro 2013]
pH optimum in Streptomyces sp.: 7.5 (assay) [Meguro 2013]
Temperature optimum in Streptomyces sp.: 30 °C (assay at) [Meguro 2013]
Cloning in Streptomyces sp.: overexpression in Escherichia coli [Meguro 2013]
Names used in Streptomyces sp.: DtcycB (gene name. The trifunctional enzyme also produces (R)-nephthenol and (R)-cembrene A. See EC 4.2.3.150, cembrene A synthase and EC 4.2.3.149, nephthenol synthase) [Meguro 2013]

Protein in Streptomyces sp. SANK 60404: dtcycB (M1VDX3) [Meguro 2013]
Natural substrates and products in Streptomyces sp. SANK 60404: geranylgeranyl diphosphate -> (1S,4E,8E,12E)-2,2,5,9,13-pentamethylcyclopentadeca-4,8,12-trien-1-ol + diphosphate [Meguro 2013]

References:
[Meguro 2013] Meguro, A.; Tomita, T.; Nishiyama, M.; Kuzuyama, T. Identification and characterization of bacterial diterpene cyclases that synthesize the cembrane skeleton (2013), ChemBioChem, 14, 316-321.